TCA cycle

Organism: multiple species (generic pathway)
Source: PANTHER Pathway P00051

Kreb's Cycle: Also known as Tricarboxylic Acid Cycle.
Eight enzymes of the catalytic series of well-know organic reactions that collectively oxidize an acetyl group to two CO2 molceules with the concomitant generation of three NADHs, one FADH2, and one GTP.

Steps (the source gives no order; links and order are inferred where one step's product is used by another):

(1) State transition
Reaction: Pyruvate + coA + NAD+ → CO2+ NADH + Acetyl-CoA
Catalyst: Pyruvate Dehydrogenase
Where:
  Pyruvate Dehydrogenase: family of Homo sapiens PDHA1, PDK2, PDHA2; Bos taurus PDK2; Chlamydia trachomatis D/UW-3/CX pdhA; Monodelphis domestica PDK2; Mus musculus Pdha2, Pdk2, Pdha1; Pan troglodytes PDK2; Rattus norvegicus Pdk2; Streptomyces coelicolor A3(2) SCO1270
Leads to: step 2

(2) Heterodimer association
Reaction: Oxaloacetate + H2O + Acetyl-CoA → Citrate + coA
Catalyst: Citrate Synthase
Where:
  Citrate Synthase: family of Homo sapiens CS; Caenorhabditis elegans cts-1; Danio rerio cs; Dictyostelium discoideum cshA; Dictyostelium purpureum DICPUDRAFT_50173; Drosophila melanogaster CG14740; Escherichia coli K-12 gltA; Mus musculus Cs; Rattus norvegicus Cs; Saccharomyces cerevisiae S288C CIT2; Xenopus tropicalis cs
Leads to: step 3

(3) State transition
Reaction: Citrate → H2O + cis-Aconitate
Catalyst: Aconitase
Where:
  Aconitase: family of Homo sapiens ACO2; Aquifex aeolicus VF5 aco; Aspergillus nidulans FGSC A4 acoA; Bos taurus ACO2; Drosophila melanogaster mAcon1, mAcon2; Escherichia coli K-12 ybhJ; Geobacter sulfurreducens PCA GSU2445; Mus musculus Aco2; Pan troglodytes ACO2; Rattus norvegicus Aco2; Saccharomyces cerevisiae S288C ACO1
Leads to: step 4

(4) State transition
Reaction: H2O + cis-Aconitate → IsoCitrate
Catalyst: Aconitase
Leads to: step 5

(5) State transition
Reaction: NAD+ + IsoCitrate → Oxalosuccinate + NADH+H+
Catalyst: Isocitrate Dehydrogenase
Leads to: step 6

(6) State transition
Reaction: Oxalosuccinate → CO2 + alphaKetoglutarate
Catalyst: Isocitrate Dehydrogenase
Leads to: step 7

(7) State transition
Reaction: NAD+ + coA + alphaKetoglutarate → CO2 + Succinyl-CoA + NADH+H+
Catalyst: alphaketoglutarate Dehydrogenase
Where:
  alphaketoglutarate Dehydrogenase: family of Homo sapiens OGDH; Bacillus subtilis subsp. subtilis str. 168 odhA; Bos taurus OGDH; Macaca mulatta OGDH; Monodelphis domestica OGDH; Mus musculus Ogdh; Pan troglodytes OGDH; Rattus norvegicus Ogdh; Rhodopirellula baltica SH 1 kdgA
Leads to: step 8

(8) State transition
Reaction: GDP + Pi + Succinyl-CoA → GTP + Succinate
Catalyst: Succinyl CoA Synthetase
Where:
  Succinyl CoA Synthetase: family of Homo sapiens SUCLG1; Bos taurus SUCLG1; Canis lupus familiaris SUCLG1; Chlamydia trachomatis D/UW-3/CX sucD; Escherichia coli K-12 sucD; Macaca mulatta SUCLG1; Mus musculus Suclg1; Pan troglodytes SUCLG1; Pseudomonas aeruginosa PAO1 sucD; Rattus norvegicus Suclg1; Trichomonas vaginalis G3 A0A8U0WPT0, TVAG_165340, A0A8U0WP19
Leads to: step 9

(9) State transition
Reaction: Succinate + FAD → FADH2 + Fumarate
Catalyst: Succinate Dehydrogenase
Where:
  Succinate Dehydrogenase: family of Homo sapiens SDHC; Bos taurus SDHC; Bradyrhizobium diazoefficiens USDA 110 sdhC; Macaca mulatta SDHC; Saccharolobus solfataricus P2 sdhB; Schizosaccharomyces pombe 972h- sdh3
Leads to: step 10

(10) State transition
Reaction: Fumarate + H2O → Malate
Catalyst: Fumarase
Where:
  Fumarase: family of Homo sapiens FH; Bos taurus FH; Canis lupus familiaris FH; Macaca mulatta FH; Mus musculus Fh1; Pan troglodytes FH; Rattus norvegicus Fh; Saccharomyces cerevisiae S288C FUM1; Synechocystis sp. PCC 6803 substr. Kazusa fumC
Leads to: step 11

(11) State transition
Reaction: NAD+ + Malate → Oxaloacetate + NADH+H+
Catalyst: Malate Dehydrogenase
Where:
  Malate Dehydrogenase: family of Homo sapiens MDH1; Arabidopsis thaliana MDH2; Leptospira interrogans serovar Lai str. 56601 mdh; Methanocaldococcus jannaschii DSM 2661 comC; Oryza sativa Japonica Group Os10g0478200
Leads to: step 2

Participating genes (10): ACO2, CS, FH, MDH1, OGDH, PDHA1, PDHA2, PDK2, SDHC, SUCLG1